Curated chemical-gene interactions, Comparative Toxicogenomics Database
Organism: Cavia

Interactions in context:
- [the compound co-treated with delta-tocopherol co-treated with gamma-Tocopherol co-treated with Acetylcysteine] inhibits the reaction [2-chloroethyl ethyl sulfide results in increased expression of ATF2 protein] (PMID 19464336)
- [the compound co-treated with gamma-Tocopherol co-treated with delta-tocopherol co-treated with Acetylcysteine] inhibits the reaction [2-chloroethyl ethyl sulfide results in increased expression of CCND1 protein] (PMID 19464336)
- [the compound co-treated with delta-tocopherol co-treated with gamma-Tocopherol co-treated with Acetylcysteine] inhibits the reaction [2-chloroethyl ethyl sulfide results in increased activity of and results in increased expression of FOS protein] (PMID 19464336)
- [the compound co-treated with delta-tocopherol co-treated with gamma-Tocopherol co-treated with Acetylcysteine] inhibits the reaction [2-chloroethyl ethyl sulfide results in increased activity of and results in increased expression of FOSB protein] (PMID 19464336)
- [the compound co-treated with delta-tocopherol co-treated with gamma-Tocopherol co-treated with Acetylcysteine] inhibits the reaction [2-chloroethyl ethyl sulfide results in increased activity of and results in increased expression of FOSL1 protein] (PMID 19464336)
- [the compound co-treated with delta-tocopherol co-treated with gamma-Tocopherol co-treated with Acetylcysteine] inhibits the reaction [2-chloroethyl ethyl sulfide affects the activity of and results in increased expression of FOSL2 protein] (PMID 19464336)
- [the compound co-treated with delta-tocopherol co-treated with gamma-Tocopherol co-treated with Acetylcysteine] inhibits the reaction [2-chloroethyl ethyl sulfide results in increased activity of JUN protein modified form] (PMID 19464336)
- [the compound co-treated with delta-tocopherol co-treated with gamma-Tocopherol co-treated with Acetylcysteine] inhibits the reaction [2-chloroethyl ethyl sulfide results in increased expression of JUN protein] (PMID 19464336)
- [the compound co-treated with delta-tocopherol co-treated with gamma-Tocopherol co-treated with Acetylcysteine] inhibits the reaction [2-chloroethyl ethyl sulfide results in increased activity of and results in increased expression of JUNB protein] (PMID 19464336)
- [the compound co-treated with delta-tocopherol co-treated with gamma-Tocopherol co-treated with Acetylcysteine] inhibits the reaction [2-chloroethyl ethyl sulfide results in increased activity of and results in increased expression of JUND protein] (PMID 19464336)
- [the compound co-treated with gamma-Tocopherol co-treated with delta-tocopherol co-treated with Acetylcysteine] inhibits the reaction [2-chloroethyl ethyl sulfide results in increased expression of MAPK1 protein] (PMID 19464336)
- [the compound co-treated with gamma-Tocopherol co-treated with delta-tocopherol co-treated with Acetylcysteine] inhibits the reaction [2-chloroethyl ethyl sulfide results in increased expression of MAPK3 protein] (PMID 19464336)
- [the compound co-treated with gamma-Tocopherol co-treated with delta-tocopherol co-treated with Acetylcysteine] inhibits the reaction [2-chloroethyl ethyl sulfide results in increased expression of PCNA protein] (PMID 19464336)
- [the compound co-treated with gamma-Tocopherol co-treated with delta-tocopherol co-treated with Acetylcysteine] inhibits the reaction [2-chloroethyl ethyl sulfide results in increased expression of TNF protein] (PMID 19464336)

Compound: alpha-Tocopherol (MeSH D024502)
